dATP(4-) (Homo sapiens): relations recorded in HumanCyc
Pathway Commons derived these pairs by rule from the database's reactions. Any PMIDs belong to those reactions, and may not test the pair.

dATP(4-) is used to produce 2-hydroxy-dATP(4-).
dATP(4-) reacts with hydroxyl.